A drug

Properties:
- Formula: C31H30FN5O4
- Exact mass: 555.2282
- Mol weight: 555.60

Efficacy:
- Antidiabetic, Glucagon-like peptide 1 (GLP-1) receptor agonist

Targets:
- GLP1R

Pathways of the targets:
- cAMP signaling pathway (hsa04024)
- Neuroactive ligand-receptor interaction (hsa04080)
- Insulin secretion (hsa04911)

Class:
- Antidiabetic agent
- DG02044  Hypoglycemic agent
- DG01493  GLP-1 receptor agonist

The drug described above: Danuglipron (USAN)
KEGG drug D11910

Classification:
- Drug groups > Antidiabetic agent > DG02044  Hypoglycemic agent > DG01493  GLP-1 receptor agonist > DG03125  Danuglipron
- Target-based classification of drugs > G Protein-coupled receptors > Secretin receptor family > Glucagon > GLP1R

Comment:
- Treatment of type 2 diabetes mellitus, obesity and non-alcoholic steatohepatitis (NASH)
- Chemical structure group: DG03125

Cross-references:
- CAS: 2230198-02-2
- PubChem: 497620323
- PDB-CCD: UK4[PDBj]
